Organism: Streptococcus equi subsp. zooepidemicus (strain H70)

Member: Beta-ketoacyl-[acyl-carrier-protein] synthase III, gene fabH (SZO_15740), UniProt C0ME18, EC 2.3.1.180
  malonyl-[ACP] + acetyl-CoA + H(+) = 3-oxobutanoyl-[ACP] + CO2 + CoA [RHEA:12080]
  Location: Cytoplasm
  Evidence for the pathway: by sequence model

Pathway: fatty acid biosynthesis (lipid metabolism) in Streptococcus equi subsp. zooepidemicus (strain H70).
